Reaction: UDP (MNXM1102128) + cyanidin 5-O-beta-D-glucoside 3-O-beta-D-sambubioside (MNXM1371498) + H(+) (MNXM1) = UDP-alpha-D-glucose (MNXM1364019) + cyanidin 3-O-beta-D-sambubioside (MNXM1368197)
Mass and charge balanced.
Compounds:
- UDP (MNXM1102128; chebi:58223), C9H11N2O12P2, charge -3, SMILES O=C1C=CN([C@@H]2O[C@H](COP(=O)([O-])OP(=O)([O-])[O-])[C@@H](O)[C@H]2O)C(=O)N1
- cyanidin 5-O-beta-D-glucoside 3-O-beta-D-sambubioside (MNXM1371498; chebi:138860), C32H39O20, charge 1, SMILES OC[C@H]1O[C@@H](OC2=C3C=C(O[C@@H]4O[C@H](CO)[C@@H](O)[C@H](O)[C@H]4O[C@@H]4OC[C@@H](O)[C@H](O)[C@H]4O)C(C4=CC=C(O)C(O)=C4)=[O+]C3=CC(O)=C2)[C@H](O)[C@@H](O)[C@@H]1O
- H(+) (MNXM1; mnx:PROTON), H, charge 1, SMILES [H+]
- UDP-alpha-D-glucose (MNXM1364019; chebi:58885), C15H22N2O17P2, charge -2, SMILES O=C1C=CN([C@@H]2O[C@H](COP(=O)([O-])OP(=O)([O-])O[C@H]3O[C@H](CO)[C@@H](O)[C@H](O)[C@H]3O)[C@@H](O)[C@H]2O)C(=O)N1
- cyanidin 3-O-beta-D-sambubioside (MNXM1368197; chebi:74811), C26H29O15, charge 1, SMILES OC[C@H]1O[C@@H](OC2=CC3=C(C=C(O)C=C3O)[O+]=C2C2=CC(O)=C(O)C=C2)[C@H](O[C@@H]2OC[C@@H](O)[C@H](O)[C@H]2O)[C@@H](O)[C@@H]1O

The same reaction in each source database:
- KEGG: Cyanidin 3-O-beta-D-sambubioside + UDP-glucose <=> Cyanidin 5-O-beta-D-glucoside 3-O-beta-D-sambubioside + UDP
- MetaCyc: UDP-alpha-D-glucose + cyanidin 3-O-beta-D-sambubioside => cyanidin 5-O-beta-D-glucoside 3-O-beta-D-sambubioside + UDP

Names: UDP-alpha-D-glucose:cyanidin-3-O-beta-D-sambubioside 5-O-glucosyltransferase; anthocyanin 3-O-sambubioside 5-O-glucosyltransferase
EC numbers: 2.4.1.295 (anthocyanin 3-O-sambubioside 5-O-glucosyltransferase)
Source identifiers: KEGG R10294, MetaCyc RXN-16780
MetaNetX MNXR197594
